MNXR159079: 3-Ketoglutaryl-ACP methyl ester reduction

Reaction: 3-Hydroxyglutaryl-ACP methyl ester + NADP(+) = 3-Ketoglutaryl-ACP methyl ester + NADPH
Not balanced or not checked.
Compounds:
- 3-Hydroxyglutaryl-ACP methyl ester (MNXM1091787; biggM:3hgmeACP)
- NADP(+) (MNXM5; chebi:58349), C21H25N7O17P3, charge -3, SMILES NC(=O)C1=CC=C[N+]([C@@H]2O[C@H](COP(=O)([O-])OP(=O)([O-])OC[C@H]3O[C@@H](N4C=NC5=C4N=CN=C5N)[C@H](OP(=O)([O-])[O-])[C@@H]3O)[C@@H](O)[C@H]2O)=C1
- 3-Ketoglutaryl-ACP methyl ester (MNXM1094120; biggM:skgmeACP)
- NADPH (MNXM738702; chebi:57783), C21H26N7O17P3, charge -4, SMILES NC(=O)C1=CN([C@@H]2O[C@H](COP(=O)([O-])OP(=O)([O-])OC[C@H]3O[C@@H](N4C=NC5=C4N=CN=C5N)[C@H](OP(=O)([O-])[O-])[C@@H]3O)[C@@H](O)[C@H]2O)C=CC1

The same reaction in each source database:
- BiGG KGLACPR (3-Ketoglutaryl-ACP methyl ester reduction): Nicotinamide adenine dinucleotide phosphate + 3-Hydroxyglutaryl-ACP methyl ester = H+ + Nicotinamide adenine dinucleotide phosphate - reduced + 3-Ketoglutaryl-ACP methyl ester
